hsa-miR-5008-5p
Homo sapiens, miRTarBase

Content: experimentally tested microRNA to target interactions; genes are those of the organism named

Repressed targets with strong evidence (1):
- BCL2 (BCL2 apoptosis regulator): Luciferase reporter assay, qRT-PCR; PMID 33233721

Weak evidence from HITS-CLIP, PMID 19536157 (8):
ATP6V1A BSDC1 FGG IGF2R PAQR7 TFCP2L1 TRAF2 VANGL2

Weak evidence from HITS-CLIP, PMID 22927820 (1):
- BAZ2A (bromodomain adjacent to zinc finger domain 2A)

Weak evidence from HITS-CLIP, PMID 23313552 (4):
- DHDDS (dehydrodolichyl diphosphate synthase subunit)
- COX18 (cytochrome c oxidase assembly factor COX18)
- FOLR1 (folate receptor alpha)
- RAB30 (RAB30, member RAS oncogene family)

Weak evidence from HITS-CLIP, PMID 23824327 (19):
- ANGPT4 (angiopoietin 4)
- CERT1 (ceramide transporter 1)
- CPSF2 (cleavage and polyadenylation specific factor 2)
- DSEL (dermatan sulfate epimerase like)
- DZIP1L (DAZ interacting zinc finger protein 1 like)
- EIF2S3 (eukaryotic translation initiation factor 2 subunit gamma)
- GREB1 (growth regulating estrogen receptor binding 1)
- KIF3A (kinesin family member 3A)
- PMPCA (peptidase, mitochondrial processing subunit alpha)
- PPTC7 (protein phosphatase targeting COQ7)
- RPL7L1 (ribosomal protein L7 like 1)
- SHB (SH2 domain containing adaptor protein B)
- SLC25A34 (solute carrier family 25 member 34)
- SNTN (sentan, cilia apical structure protein)
- TAF8 (TATA-box binding protein associated factor 8)
- TFDP2 (transcription factor Dp-2)
- TRIM35 (tripartite motif containing 35)
- VWA1 (von Willebrand factor A domain containing 1)
- ZNF623 (zinc finger protein 623)

Weak evidence from PAR-CLIP, PMID 20371350 (4):
SLC47A1 IQSEC3 CHCHD4 RGS19

Weak evidence from PAR-CLIP, PMID 21572407 (3):
- KLHL15 (kelch like family member 15)
- LIMD1 (LIM domain containing 1)
- SLC24A4 (solute carrier family 24 member 4)

Weak evidence from PAR-CLIP, PMID 22012620 (5):
CMSS1, ESRRB, SLC43A2, SLC8A3, TRMT9B

Weak evidence from PAR-CLIP, PMID 22100165 (6):
- ALG8 (ALG8 alpha-1,3-glucosyltransferase)
- TPT1 (tumor protein, translationally-controlled 1)
- SGCD (sarcoglycan delta)
- AGGF1 (angiogenic factor with G-patch and FHA domains 1)
- IMP3 (IMP U3 small nucleolar ribonucleoprotein 3)
- ZNF491 (zinc finger protein 491)

Weak evidence from PAR-CLIP, PMID 22291592 (4):
BTRC GRK6 RAB11FIP4 TMEM151A

Weak evidence from PAR-CLIP, PMID 23446348 (3):
- ZNF573 (zinc finger protein 573)
- TMEM229B (transmembrane protein 229B)
- GADL1 (GAD like acidic amino acid decarboxylase 1)

Weak evidence from PAR-CLIP, PMID 23592263 (20):
PRRC2A BCORL1 PARS2 FSCN1 CARD10 MBD6 CAD LMBR1L DHX36 GPR156 ABL1 GPRIN1 BBC3 C19orf47 SLC7A5 LCLAT1 LLGL2 HMOX1 KLHDC3 RGL2

Weak evidence from PAR-CLIP, PMID 24398324 (3):
CBARP KCTD5 TMEM94

Weak evidence from PAR-CLIP, PMID 26701625 (16):
- GAS6 (growth arrest specific 6)
- LIPH (lipase H)
- MYH9 (myosin heavy chain 9)
- NFIC (nuclear factor I C)
- EIF4H (eukaryotic translation initiation factor 4H)
- APOBEC3C (apolipoprotein B mRNA editing enzyme catalytic subunit 3C)
- COL1A1 (collagen type I alpha 1 chain)
- CLDN4 (claudin 4)
- NUCB1 (nucleobindin 1)
- TOMM40 (translocase of outer mitochondrial membrane 40)
- TSNARE1 (t-SNARE domain containing 1)
- MAPK8IP3 (mitogen-activated protein kinase 8 interacting protein 3)
- INTS3 (integrator complex subunit 3)
- LASP1 (LIM and SH3 protein 1)
- TPI1 (triosephosphate isomerase 1)
- UNC93B1 (unc-93B1 regulator of TLR signaling)

Weak evidence from PAR-CLIP, PMID 27292025 (6):
AMD1, CDKN1A, ERCC1, KCNIP3, NECAB3, ZNF324B
